Organism: Mus musculus

Ligands in cell-cell communication lists:
Il21 (Interleukin-21): listed by Baccin 2020, Cain 2020, CellTalkDB, ConnectomeDB2025, NicheNet v1, OmniPath ligrecextra, Skelly 2018, Yuzwa 2016; inferred from the human pair; stimulation; Interleukin; secreted ligand; curators' verdict: not expressed; PMID 19022821, 15546387, 11418623, 22235133, 16424177, 37339051, 23331499, 21071413, 18988627
Il22 (Interleukin-22): listed by Cain 2020, LIANA mouse consensus, OmniPath ligrecextra; PMID 15546387
Il2 (Interleukin-2): listed by NicheNet v1, Yuzwa 2016; predicted
Il22b (Interleukin-22b): listed by OmniPath ligrecextra; PMID 15546387
Il4 (Interleukin-4): listed by LIANA mouse consensus
Iltifb: listed by LIANA mouse consensus

Receptor: Il21r
Protein name: Interleukin-21 receptor